# Bcav_0044 regulon

Organism: Beutenbergia cavernae DSM 12333
Source: RegPrecise 3
Regulator type: Transcription factor
Size: 1 genes in 1 operons
Method: comparative genomics reconstruction; positions are relative to the first gene's start codon

Regulated operons:
- PF00248. Site: ATCGGTCTGGG-(13)-AGTGGACCGTA-(2)-ACCAGACCGTT at -89 (score 15.1). Genes: PF00248 (Bcav_0045): NADP-dependent oxidoreductase domain.

Regulator family: GntR/MocR
Regulator locus tag: Bcav_0044
Regulog: Bcav_0044 - Micrococcineae
